Reaction: L-proline (MNXM114) [side 1] + Na(+) (MNXM27) [side 1] + L-tyrosine (MNXM76) [side 2] = L-proline (MNXM114) [side 2] + Na(+) (MNXM27) [side 2] + L-tyrosine (MNXM76) [side 1]
Mass and charge balanced. Transport between compartments.

The same reaction in each source database:
- BiGG: Sodium [cytosol] + L-Proline [cytosol] + L-Tyrosine [extracellular] = L-Tyrosine [cytosol] + Sodium [extracellular] + L-Proline [extracellular]
- VMH: Sodium [extracellular] + L-tyrosine [cytosol] + L-proline [extracellular] => Sodium [cytosol] + L-proline [cytosol] + L-tyrosine [extracellular]

Names: Y+LAT2 Utilized transport

Source identifiers: BiGG r1829, VMH r1829
MetaNetX MNXR105751
